Candidate Homo sapiens genes, from OCR of the figure and alias matching: SGCG, ERF, WDTC1, GRPEL1, PTPRZ1, CTSD, SCOC

Caption: Selected phosphotyrosine-regulated processes in Gram-positive and Gram-negative bacterial cells. The two large boxes indicate a representative bacterial cell and the dashed line represents a cell division site (septum). Arrows indicate the pathway direction of the cellular process. Interrupted lines (in 3 and 5) indicate transcriptional inhibition. (1) Wzc autophosphorylation increases copolymerase activity in E. coli. (2) Tyrosine phosphorylation of DnaK by PtkA during heat shock enhances maintenance of misfolded proteins in Bacillus subtilis. (3) Tyrosine phosphorylation of SalA promotes DNA binding to prevent scoC transcription in B. subtilis. (4) S. pneumoniae CspD requires CpsC to be recruited to cell division site, leading to its autophosphorylation, which supports capsule production. (5) DNA binding and transcriptional repressor activity of Cra is blocked by its tyrosine phosphorylation, leading to LEE-1 gene expression in enterohemorrhagic E. coli. (6) Tyrosine phosphorylation of SSB enhances SSB affinity for DNA in B. subtilis. (7) Phosphorylation of CesT on Y152 results in enhanced effector secretion via the type III secretion system in enteropathogenic E. coli.
Paper: Tyrosine Phosphorylation as a Widespread Regulatory Mechanism in Prokaryotes. Landon J. Getz, et al. J Bacteriol. 2019 Oct 1;201(19):e00205-19. PMC6755747, F1
Pathway figure: Selected phosphotyrosine-regulated processes in Gram-positive and Gram-negative bacterial cells
